Tosylphenylalanyl Chloromethyl Ketone
Homo sapiens, Comparative Toxicogenomics Database, MeSH D014108

Tosylphenylalanyl Chloromethyl Ketone results in decreased expression of protein:
- BIRC2, BIRC3, HAX1 (PMID 19679660)
- PLAU (PMID 10467400)

Tosylphenylalanyl Chloromethyl Ketone results in increased cleavage of protein:
- BCL2, PARP1, XIAP (PMID 19679660)

Tosylphenylalanyl Chloromethyl Ketone results in increased expression of mRNA:
- GCLC, GCLM, NQO1 (PMID 22851183)

Tosylphenylalanyl Chloromethyl Ketone results in decreased expression of mRNA:
- ICAM1, VCAM1 (PMID 11735124)
- HAX1 (PMID 19679660)

Tosylphenylalanyl Chloromethyl Ketone results in decreased activity of protein:
- MMP9 (PMID 22033475)
- PDPK1 (PMID 17136479)
- RELA (PMID 10467400)

Tosylphenylalanyl Chloromethyl Ketone results in increased expression of protein:
- CDKN1A (PMID 12821135)
- CTSD (PMID 10772776)

Tosylphenylalanyl Chloromethyl Ketone results in decreased phosphorylation of protein:
- NFKBIA, NFKBIB (PMID 10381628)

Tosylphenylalanyl Chloromethyl Ketone affects the localization of protein:
- AIFM1 (PMID 19679660)

Tosylphenylalanyl Chloromethyl Ketone results in increased activity of protein:
- CASP3 (PMID 19679660)

Tosylphenylalanyl Chloromethyl Ketone results in decreased secretion of protein:
- CXCL8 (PMID 23844176)

Tosylphenylalanyl Chloromethyl Ketone results in decreased degradation of protein:
- NFKBIA (PMID 12574206)

Interactions in context:
- Acetylcysteine inhibits the reaction [Tosylphenylalanyl Chloromethyl Ketone affects the localization of AIFM1 protein] (PMID 19679660)
- Tosylphenylalanyl Chloromethyl Ketone inhibits the reaction [IL1B protein results in increased phosphorylation of AKT1 protein] (PMID 17136479)
- Tosylphenylalanyl Chloromethyl Ketone inhibits the reaction [Tunicamycin inhibits the reaction [Tretinoin results in increased activity of ALPL protein]] (PMID 10567916)
- Tosylphenylalanyl Chloromethyl Ketone inhibits the reaction [bisphenol A results in decreased expression of APOA1 mRNA] (PMID 31842455)
- Tosylphenylalanyl Chloromethyl Ketone promotes the reaction [APOA1 protein results in increased expression of APOE mRNA] (PMID 22056562)
- Tosylphenylalanyl Chloromethyl Ketone promotes the reaction [APOA1 protein results in increased expression of CETP mRNA] (PMID 22056562)
- Tosylphenylalanyl Chloromethyl Ketone promotes the reaction [APOA1 protein results in increased secretion of APOE protein] (PMID 22056562)
- Tosylphenylalanyl Chloromethyl Ketone promotes the reaction [APOA1 protein results in increased secretion of CETP protein] (PMID 22056562)
- Acetylcysteine inhibits the reaction [Tosylphenylalanyl Chloromethyl Ketone results in increased cleavage of BCL2 protein] (PMID 19679660)
- Acetylcysteine inhibits the reaction [Tosylphenylalanyl Chloromethyl Ketone results in decreased expression of BIRC2 protein] (PMID 19679660)
- Acetylcysteine inhibits the reaction [Tosylphenylalanyl Chloromethyl Ketone results in decreased expression of BIRC3 protein] (PMID 19679660)
- Tosylphenylalanyl Chloromethyl Ketone results in increased cleavage of and results in increased activity of CASP3 protein (PMID 12821135)
- TP53 protein promotes the reaction [Tosylphenylalanyl Chloromethyl Ketone results in increased activity of CASP3 protein] (PMID 12821135)
- Tosylphenylalanyl Chloromethyl Ketone results in increased cleavage of and results in increased activity of CASP7 protein (PMID 12821135)
- TP53 protein promotes the reaction [Tosylphenylalanyl Chloromethyl Ketone results in increased activity of CASP7 protein] (PMID 12821135)
- Tosylphenylalanyl Chloromethyl Ketone results in increased cleavage of and results in increased activity of CASP9 protein (PMID 19679660)
- Tosylphenylalanyl Chloromethyl Ketone inhibits the reaction [Chloroquine results in increased expression of CCL2 mRNA] (PMID 15139008)
- Tosylphenylalanyl Chloromethyl Ketone inhibits the reaction [Glucose results in increased expression of CCL2 mRNA] (PMID 16600694)
- Tosylphenylalanyl Chloromethyl Ketone inhibits the reaction [Glucose results in increased secretion of CCL2 protein] (PMID 16600694)
- Tosylphenylalanyl Chloromethyl Ketone inhibits the reaction [IL17A protein results in increased expression of CCL2 mRNA] (PMID 12016129)
- Tosylphenylalanyl Chloromethyl Ketone inhibits the reaction [Nitroglycerin inhibits the reaction [CTNNB1 protein binds to TCF4 protein]] (PMID 17030184)
- Tosylphenylalanyl Chloromethyl Ketone inhibits the reaction [Nitroglycerin results in decreased localization of CTNNB1 protein] (PMID 17030184)
- Tosylphenylalanyl Chloromethyl Ketone inhibits the reaction [Nitroglycerin results in increased degradation of and results in decreased activity of CTNNB1 protein] (PMID 17030184)
- Tosylphenylalanyl Chloromethyl Ketone inhibits the reaction [Chloroquine results in increased expression of CXCL8 mRNA] (PMID 15139008)
- Tosylphenylalanyl Chloromethyl Ketone inhibits the reaction [Etoposide results in increased expression of CXCL8 protein] (PMID 10540334)
- Tosylphenylalanyl Chloromethyl Ketone inhibits the reaction [IL17A protein results in increased expression of CXCL8 mRNA] (PMID 12016129)
- Tosylphenylalanyl Chloromethyl Ketone inhibits the reaction [Lipopolysaccharides results in increased expression of CXCL8 protein] (PMID 21956143)
- Tosylphenylalanyl Chloromethyl Ketone inhibits the reaction [TNF protein results in increased expression of CXCL8 mRNA] (PMID 12574206, 15687330)
- Tosylphenylalanyl Chloromethyl Ketone inhibits the reaction [TNF protein results in increased expression of CXCL8 protein] (PMID 12574206, 15687330)
- Acetylcysteine inhibits the reaction [Tosylphenylalanyl Chloromethyl Ketone results in decreased expression of HAX1 protein] (PMID 19679660)
- HAX1 results in decreased susceptibility to Tosylphenylalanyl Chloromethyl Ketone (PMID 19679660)
- Tosylphenylalanyl Chloromethyl Ketone inhibits the reaction [Resveratrol results in increased expression of HMOX1 mRNA] (PMID 15588712)
- Tosylphenylalanyl Chloromethyl Ketone inhibits the reaction [Resveratrol results in increased expression of HMOX1 protein] (PMID 15588712)
- Tosylphenylalanyl Chloromethyl Ketone inhibits the reaction [IL1B protein promotes the reaction [RELA protein results in increased phosphorylation of IKBKG protein]] (PMID 17136479)
- Tosylphenylalanyl Chloromethyl Ketone inhibits the reaction [IL17A protein results in increased activity of NFKB1 protein] (PMID 12016129)
- Tosylphenylalanyl Chloromethyl Ketone inhibits the reaction [IL17A protein results in increased activity of RELA protein] (PMID 12016129)
- Tosylphenylalanyl Chloromethyl Ketone inhibits the reaction [IL17A protein results in increased expression of IL6 mRNA] (PMID 12016129)
- Tosylphenylalanyl Chloromethyl Ketone inhibits the reaction [IL1A protein results in increased expression of SOD2 mRNA] (PMID 7476933)
- Tosylphenylalanyl Chloromethyl Ketone inhibits the reaction [IL1A protein results in increased expression of SOD2 protein] (PMID 7476933)
- Tosylphenylalanyl Chloromethyl Ketone inhibits the reaction [IL1B protein results in increased activity of RELA protein] (PMID 17136479)
- Tosylphenylalanyl Chloromethyl Ketone inhibits the reaction [IL1B protein results in increased phosphorylation of PDPK1 protein] (PMID 17136479)
- Tosylphenylalanyl Chloromethyl Ketone inhibits the reaction [IL6 protein results in increased phosphorylation of and results in increased activity of STAT3 protein] (PMID 10616907)
- Tosylphenylalanyl Chloromethyl Ketone inhibits the reaction [Tetradecanoylphorbol Acetate results in increased localization of ITGAM protein] (PMID 10739673)
- Tosylphenylalanyl Chloromethyl Ketone inhibits the reaction [platycodin D results in increased activity of [NFKB1 protein binds to RELA protein]] (PMID 16631160)
- Tosylphenylalanyl Chloromethyl Ketone inhibits the reaction [TNF protein results in increased activity of NFKB1 protein] (PMID 10616907)
- [Tosylphenylalanyl Chloromethyl Ketone results in decreased activity of RELA protein] inhibits the reaction [TNF protein results in increased phosphorylation of and results in increased degradation of NFKBIA protein] (PMID 15687330)
- [Tosylphenylalanyl Chloromethyl Ketone results in decreased expression of RELA protein] inhibits the reaction [TGFB1 protein results in increased phosphorylation of NFKBIA protein] (PMID 16288038)
- Acetylcysteine inhibits the reaction [Tosylphenylalanyl Chloromethyl Ketone results in decreased phosphorylation of NFKBIB protein] (PMID 10381628)
- Cysteine inhibits the reaction [Tosylphenylalanyl Chloromethyl Ketone results in decreased phosphorylation of NFKBIB protein] (PMID 10381628)
- Acetylcysteine inhibits the reaction [Tosylphenylalanyl Chloromethyl Ketone results in increased cleavage of PARP1 protein] (PMID 19679660)
- Tosylphenylalanyl Chloromethyl Ketone inhibits the reaction [Lipopolysaccharides results in increased activity of RELA protein] (PMID 10640779)
- Tosylphenylalanyl Chloromethyl Ketone inhibits the reaction [TNF protein results in increased activity of RELA protein] (PMID 10616907)
- Tosylphenylalanyl Chloromethyl Ketone inhibits the reaction [TNF protein results in increased transport of RELA protein] (PMID 15687330)
- Tosylphenylalanyl Chloromethyl Ketone inhibits the reaction [TNF protein results in increased expression of SOD2 mRNA] (PMID 7476933)
- Tosylphenylalanyl Chloromethyl Ketone inhibits the reaction [TNF protein results in increased expression of SOD2 protein] (PMID 7476933)
- Tosylphenylalanyl Chloromethyl Ketone inhibits the reaction [Tretinoin results in increased activity of STS protein] (PMID 16178010)
- Tosylphenylalanyl Chloromethyl Ketone inhibits the reaction [Lipopolysaccharides results in increased expression of TNF mRNA] (PMID 10640779)
- Tosylphenylalanyl Chloromethyl Ketone inhibits the reaction [Lipopolysaccharides results in increased expression of TNF protein] (PMID 10640779)
- Tosylphenylalanyl Chloromethyl Ketone results in decreased phosphorylation of and results in increased activity of TP53 protein (PMID 12821135)
- TP53 protein results in increased susceptibility to Tosylphenylalanyl Chloromethyl Ketone (PMID 12821135)
- Acetylcysteine inhibits the reaction [Tosylphenylalanyl Chloromethyl Ketone results in increased cleavage of XIAP protein] (PMID 19679660)

Effects on cell and tissue processes:
- Acetylcysteine inhibits the reaction [Tosylphenylalanyl Chloromethyl Ketone results in increased apoptotic process], in Jurkat Cells (PMID 10381628)
- Acetylcysteine inhibits the reaction [Tosylphenylalanyl Chloromethyl Ketone results in increased apoptotic process], in B-Lymphocytes, Cell Line, Transformed (PMID 19679660)
- Cysteine inhibits the reaction [Tosylphenylalanyl Chloromethyl Ketone results in increased apoptotic process], in Jurkat Cells (PMID 10381628)
- Cysteine inhibits the reaction [Tosylphenylalanyl Chloromethyl Ketone results in increased apoptotic process], in B-Lymphocytes, Cell Line, Transformed (PMID 19679660)
- Tosylphenylalanyl Chloromethyl Ketone inhibits the reaction [Celecoxib results in increased apoptotic process], in HeLa Cells (PMID 15197583)
- Tosylphenylalanyl Chloromethyl Ketone inhibits the reaction [Celecoxib results in increased apoptotic process], in Cervix Uteri, Cell Line, Tumor (PMID 15197583)
- Tosylphenylalanyl Chloromethyl Ketone results in increased apoptotic process, in Jurkat Cells (PMID 10381628, 19679660)
- Tosylphenylalanyl Chloromethyl Ketone results in increased apoptotic process, in B-Lymphocytes, Cell Line, Transformed (PMID 19679660)
- Acetylcysteine inhibits the reaction [Tosylphenylalanyl Chloromethyl Ketone results in decreased cell population proliferation], in Jurkat Cells (PMID 10381628)
- Cysteine inhibits the reaction [Tosylphenylalanyl Chloromethyl Ketone results in decreased cell population proliferation], in Jurkat Cells (PMID 10381628)
- Tosylphenylalanyl Chloromethyl Ketone results in decreased cell population proliferation, in Jurkat Cells (PMID 10381628)
- Tosylphenylalanyl Chloromethyl Ketone inhibits the reaction [platycodin D results in increased positive regulation of apoptotic process], in Keratinocytes, Cell Line (PMID 16631160)
- Tosylphenylalanyl Chloromethyl Ketone inhibits the reaction [IL1A protein results in increased positive regulation of NF-kappaB transcription factor activity], in Lung, Cell Line, Tumor (PMID 7476933)
- Tosylphenylalanyl Chloromethyl Ketone inhibits the reaction [TNF protein results in increased positive regulation of NF-kappaB transcription factor activity], in Lung, Cell Line, Tumor (PMID 7476933)
- Acetylcysteine inhibits the reaction [Tosylphenylalanyl Chloromethyl Ketone results in decreased regulation of mitochondrial membrane potential], in B-Lymphocytes, Cell Line, Transformed (PMID 19679660)
- Tosylphenylalanyl Chloromethyl Ketone results in decreased regulation of mitochondrial membrane potential, in B-Lymphocytes, Cell Line, Transformed (PMID 19679660)
- Acetylcysteine inhibits the reaction [Tosylphenylalanyl Chloromethyl Ketone results in increased response to oxidative stress], in B-Lymphocytes, Cell Line, Transformed (PMID 19679660)
- Tosylphenylalanyl Chloromethyl Ketone results in increased response to oxidative stress, in B-Lymphocytes, Cell Line, Transformed (PMID 19679660)
